EC 3.3.2.13: chorismatase (BRENDA)
Reaction: chorismate + H2O = (4R,5R)-4,5-dihydroxycyclohexa-1(6),2-diene-1-carboxylate + pyruvate
Class: Hydrolases > Acting on ether bonds > Ether hydrolases
Synonyms: chorismate/3,4-dihydroxycyclohexa-1,5-dienoate synthase, fkbO, rapK

Hubrich, F.; Mordhorst, S.; Andexer, J.N. Cinnamic acid derivatives as inhibitors for chorismatases and isochorismatases (2013), Bioorg. Med. Chem. Lett., 23, 1477-1481.
Organisms: Streptomyces hygroscopicus subsp. ascomyceticus
Natural substrates and products: chorismate + H2O -> (4R,5R)-4,5-dihydroxycyclohexa-1(6),2-diene-1-carboxylate + pyruvate
Names used: fkbO

Juneja, P.; Hubrich, F.; Diederichs, K.; Welte, W.; Andexer, J.N. Mechanistic implications for the chorismatase FkbO based on the crystal structure (2014), J. Mol. Biol., 426, 105-115.
Organisms: Streptomyces hygroscopicus subsp. ascomyceticus
Protein: fkbO (Q9KID9)
Natural substrates and products: chorismate + H2O -> (4R,5R)-4,5-dihydroxycyclohexa-1(6),2-diene-1-carboxylate + pyruvate
Inhibitors (-): 3-(2-carboxyethyl)benzoate (competitive inhibitor)
Ki: 1.02 mM for 3-(2-carboxyethyl)benzoate (wild type enzyme, in 100 mM Tris-HCl (pH 7.0), at 25°C)
KM: 0.15 mM for chorismate (wild type enzyme, in 100 mM Tris-HCl (pH 7.0), at 25°C)
Variants: E338A (inactive); E338Q (inactive); F226A (the mutant shows 2.5% activity compared to the wild type enzyme); R228A (the mutant shows 224.5% activity compared to the wild type enzyme); Y215F (the mutant shows 12% activity compared to the wild type enzyme)
Crystal structure: in complex with 3-(2-carboxyethyl)benzoate, hanging drop vapor diffusion method, using 0.1 M 4-morpholineethanesulfonic acid (pH 6.5) and 20-25% (w/v) polyethylene glycol 4000
Cloning: expressed in Escherichia coli BL21-RPpL1SL2(DE3) cells
Purification: Superdex 75 gel filtration
Names used: fkbO

Andexer, J.N.; Kendrew, S.G.; Nur-e-Alam, M.; Lazos, O.; Foster, T.A.; Zimmermann, A.S.; Warneck, T.D.; Suthar, D.; Coates, N.J.; Koehn, F.E.; Skotnicki, J.S.; Carter, G.T.; Gregory, M.A.; Martin, C.J.; Moss, S.J.; Leadlay, P.F.; Wilkinson, B. Biosynthesis of the immunosuppressants FK506, FK520, and rapamycin involves a previously undescribed family of enzymes acting on chorismate (2011), Proc. Natl. Acad. Sci. USA, 108, 4776-4781.
Organisms: Streptomyces hygroscopicus subsp. ascomyceticus
Natural substrates and products: chorismate + H2O -> (4R,5R)-4,5-dihydroxycyclohexa-1(6),2-diene-1-carboxylate + pyruvate
KM: 0.2 mM for chorismate (in deuterated potassium phosphate buffer (20 mM, pH 7.0), at 20°C)
kcat: 17.6 s-1 for chorismate (in deuterated potassium phosphate buffer (20 mM, pH 7.0), at 20°C)
Cloning: expressed in Escherichia coli BL21(DE3) cells
Purification: Ni-NTA column chromatography
Names used: fkbO

Hubrich, F.; Mueller, M.; Andexer, J.N. In vitro production and purification of isochorismate using a two-enzyme cascade (2014), J. Biotechnol., 191, 93-98.
Organisms: Streptomyces hygroscopicus
Protein: subsp. ascomyceticus
Natural substrates and products: chorismate + H2O -> 3,4-dihydroxycyclohexa-1,5-dienecarboxylate + pyruvate (strict preference for chorismate)
Substrates and products: isochorismate is not accepted as a substrate
Cloning: expressed in Escherichia coli BL21(DE3) cells
Purification: Ni-NTA affinity column chromatography
Names used: fkbO

Hubrich, F.; Juneja, P.; Mueller, M.; Diederichs, K.; Welte, W.; Andexer, J.N. Chorismatase mechanisms reveal fundamentally different types of reaction in a single conserved protein fold (2015), J. Am. Chem. Soc., 137, 11032-11037 .
Organisms: Streptomyces hygroscopicus subsp. ascomyceticus
Protein: fkbO (Q9KID9)
Reaction and mechanism: chorismate + H2O = (4R,5R)-4,5-dihydroxycyclohexa-1(6),2-diene-1-carboxylate + pyruvate (for the CH-FkbO subfamily, an isochorismatase-like hydrolysis mechanism is suggested where the acidic active site residue E338FkbO initially protonates the C3' of chorismate. This resulting carbocation intermediate is nucleophilically attacked by (activated) water leading to the formation of an unstable tetrahedral intermediate (hemiketal), which decomposes spontaneously into the products 3,4-trans-dihydroxy-cyclohexa-1,5-dienecarboxylate and pyruvate. Hydrolysis reaction mechanism analysis, overview)
Natural substrates and products: chorismate + H2O -> 3,4-trans-dihydroxy-cyclohexa-1,5-diene-1-carboxylate
Inhibitors (-): 3-(2-carboxyethyl) benzoate
Function: evolution (three subfamilies of chorismatases are described that convert chorismate into different (dihydro-)benzoate derivatives (CH-FkbO, CH-Hyg5, and CH-XanB2). The CH-FkbO and CH-Hyg5 subfamilies share the same protein fold, but employ fundamentally different reaction mechanisms, comparisons of the reaction mechanism of CH-FkbO and CH-Hyg5 and structure-function analysis, overview)
Names used: CH-fkbo; chorismatases/chorismate hydrolase; fkbO

Zhang, Y.; Zhang, H.; Zheng, Q.; Chemistry 25, 1326-1336 (2019) How chorismatases regulate distinct reaction channels in a single conserved active pocket mechanistic analysis with QM/MM (ONIOM) investigations
Organisms: Streptomyces hygroscopicus
Protein: fkbO (Q9KID9)
Reaction and mechanism: chorismate + H2O = (4R,5R)-4,5-dihydroxycyclohexa-1(6),2-diene-1-carboxylate + pyruvate (reaction steps are: 1. the protonation of the methylene group of chorismate, 2. nucleophilic attack by activated water at the C2' carbocation, and 3. the elimination of pyruvate)
Natural substrates and products: chorismate + H2O -> (4R,5R)-4,5-dihydroxycyclohexa-1(6),2-diene-1-carboxylate + pyruvate
Substrates and products: chorismate + H2O -> (4R,5R)-4,5-dihydroxycyclohexa-1(6),2-diene-1-carboxylate + pyruvate (substrate binding structure analysis)
Function: analysis of catalytic mechanisms of chorismatases EC 3.3.2.13 and EC 4.1.3.45 by molecular dynamics simulations and hybrid quantum mechanical/molecular mechanical (QM/MM) calculations of the Michaelis complexes of two wild-type models (FkbO and Hyg5) and four mutant models with chorismate as substrate, comparison of the catalytic mechanisms between FkbO and Hyg5, overview. The A/G residue group (A244FkbO/G240Hyg5) causes changes in the binding states of the substrate and the orientation of the catalytic glutamate, but only these changes affect the product selectivity in chorismatases limitedly. The distal V/Q residue group, which determines the internal water self-regulating ability at the active site, has significant impact on the selectivity of the catalytic mechanisms. The V/Q residue group is suggested to be an important factor to control the catalytic activities in chorismatases
Variants: A244G (site-directed mutagenesis); V209Q (site-directed mutagenesis)
Names used: CH-fkbo; fkbO

Dong, L.; Liu, Y. Comparative studies of the catalytic mechanisms of two chorismatases CH-fkbo and CH-Hyg5 (2017), Proteins, 85, 1146-1158 .
Organisms: Streptomyces hygroscopicus
Protein: fkbO (Q9KID9)
Reaction and mechanism: chorismate + H2O = (4R,5R)-4,5-dihydroxycyclohexa-1(6),2-diene-1-carboxylate + pyruvate (catalytic mechanism, the two carboxyl groups of chorismate form a H-bond network with residues R228, Y215, Y155, and R162. These H-bonds are maintained during the whole catalytic process, which may play a role in stabilizing the negative charged substrate. The protonated E338 builds a strong H-bond with the 4-OH of chorismate. The distance between HA of E338 and C3' of chorismate is 4.00 A. Two water molecules enter the reactive center, which may function as mediators in the catalytic reaction. The reaction steps are protonation of methylene group, followed by nucleophilic attack of carbocation by (activated) water molecule W1, and cleavage of C2'-O8 bond)
Natural substrates and products: chorismate + H2O -> (4R,5R)-4,5-dihydroxycyclohexa-1(6),2-diene-1-carboxylate + pyruvate
Inhibitors (-): 3-(2-carboxyethyl)benzoate
Function: structure of Fkbo-substrate complex, the solvated model of CH-Fkbo is optimized to calculate the catalytic mechanism. In the reactant structure, the substrate chorismate takes the similar binding model as inhibitor 3-(2-carboxyethyl)benzoate in crystal structure and adopts a trans-pseudodiaxial conformation. The structure of Streptomyces hygroscopicus chorismatase CH-Hyg5 is very similar to that of Streptomyces hygroscopicus chorismatase CH-Fkbo, all amino acid residues in the active site are the same except residues G240Hyg5 (A244Fkb8) and C327Hyg5 (A331Fkb8) are the same. The optimized active site structure of Hyg5 complex is superpositioned with that of Fkbo, overview. Two nonconserved active site residues are responsible for the different reaction mechanism of CH-Fkbo and CH-Hyg5. In CH-Hyg5, the lack of methyl in G240Hyg5 leads to the different conformation of the side chain of E334 (or E338) in Hyg5 and Fkbo. This small change eventually decreases the ESP charge of C3 atom of the substrate, which facilitates the cleavage of C3-O8 bond in Hyg5. Furthermore, C327Hyg5 is involved in the selective product formation in Hyg5 enzyme
Names used: CH-fkbo; fkbO